Reaction: NADH + H+ + 4-Cyanobenzaldehyde <-> NAD+ + 4-Cyanobenzyl alcohol (SABIO-RK)

Candida tenuis: aldehyde reductase (EC 1.1.1.21).
  - H+ + 4-Cyanobenzaldehyde + NADH => NAD+ + 4-Cyanobenzyl alcohol; rate law Michaelis-Menten; recombinant; pH 7, 25 °C; concentration(unknown compound) 2e-08 M, concentration(NADH) 0.0002 M, kcat/Km(4-Cyanobenzaldehyde) 1.013e+04 M^-1 s^-1, Km(4-Cyanobenzaldehyde) 0.0017 ± 0.0002 M, kcat 17.2 ± 1.1 s^-1, concentration(4-Cyanobenzaldehyde) 0.00034 to 0.0085 M